tubulin N-terminal N-acetyltransferase NAT9
EC 2.3.1.308
Class: Transferases > Acyltransferases > Transferring groups other than aminoacyl groups
Systematic name: acetyl-CoA:N-terminal-Met-[tubulin] Met-Nalpha-acetyltransferase
Also called: NAT9 (gene name); microtubule-associated N-acetyltransferase NAT9

## Reaction
- acetyl-CoA + an N-terminal-L-methionyl-[tubulin] = an N-terminal-Nalpha-acetyl-L-methionyl-[tubulin] + CoA

## Reactions in KEGG
- Acetyl-CoA + N-Terminal-L-methionyl-[tubulin] <=> N-Terminal-Nalpha-acetyl-L-methionyl-[tubulin] + CoA (R12978)

## Substrates
- acetyl-CoA; N-terminal-L-methionyl-[tubulin]

## Products
- N-terminal-Nalpha-acetyl-L-methionyl-[tubulin]; CoA

## Comment
- The enzyme, characterized from the fruit fly (Drosophila melanogaster), acetylates the N-terminal of both alpha- and beta-tubulin. The enzyme acts cotranslationally, and can't act on a preformed tubulin alpha/beta heterodimer.

## Orthologs
- tubulin N-terminal N-acetyltransferase (NAT9, K25762): human NAT9; Arabidopsis AT2G04845

## History
- EC 2.3.1.308 created 2022

## References
- Mok JW and Choi KW. Novel function of N-acetyltransferase for microtubule stability and JNK signaling in Drosophila organ development. Proc Natl Acad Sci U S A 118:e2010140118 (2021) PMID:33479178
